MNXR180277: TR_met40_c_x

Reaction: 3-hydroxy-2-methylpropanoate [side 1] = 3-hydroxy-2-methylpropanoate [side 2]
Mass and charge balanced. Transport between compartments.
Compounds:
- 3-hydroxy-2-methylpropanoate (MNXM1105919; chebi:11805), C4H7O3, charge -1, SMILES CC(CO)C(=O)[O-]

The same reaction in each source database:
- ModelSEED rxn33156 (TR_met40_c_x): 3-Hydroxyisobutyrate [inside] = 3-Hydroxyisobutyrate [outside]
- ModelSEED rxn33161 (TR_met40_c_p): 3-Hydroxyisobutyrate [inside] = 3-Hydroxyisobutyrate [outside]
